Pathway: L-homocysteine biosynthesis
Organism: Prochlorococcus marinus (strain MIT 9301)

Class: Amino-acid biosynthesis

Sub-pathway: L-homocysteine from S-adenosyl-L-homocysteine
Step 1 of 1: Adenosylhomocysteinase, gene ahcY (P9301_18171), UniProt A3PFB5, EC 3.13.2.1
  S-adenosyl-L-homocysteine + H2O = L-homocysteine + adenosine [RHEA:21708]
  Cofactors: NAD(+)
  Location: Cytoplasm
  Function: May play a key role in the regulation of the intracellular concentration of adenosylhomocysteine.
  Evidence for the pathway: by sequence model
